Causal activity model. Organism: Mus musculus.

1. lncRNA binding, enabled by Pou1f1 [sequence orthology: PMID 30982661]
   input: Mir205hg [PMID 30982661]
2. protein binding, enabled by Mir205hg [physical interaction: PMID 30982661]
   occurs in: adenohypophysis [PMID 30982661]
3. activity of Mir205hg [direct assay: PMID 30982661]
   part of: obsolete regulation of DNA-binding transcription factor activity (input Pou1f1) [PMID 30982661]
4. activity of Mir205hg [mutant phenotype: PMID 30982661]
   part of: gene expression (occurs in mammotroph; input Pou1f1; input Zbtb20; input Prl; input Gh) [PMID 30982661]
5. activity of Mir205hg [direct assay: PMID 30982661]
   occurs in: skin [PMID 30982661]
6. activity of Mir205hg [direct assay: PMID 30982661]
   occurs in: thymus [PMID 30982661]
7. activity of Mir205hg [direct assay: PMID 30982661]
   occurs in: pituitary gland [PMID 30982661]
8. activity of Mir205hg [direct assay: PMID 30982661]
   occurs in: bladder [PMID 30982661]
9. activity of Mir205 [direct assay: PMID 30982661]
   occurs in: bladder [PMID 30982661]
10. activity of Mir205 [direct assay: PMID 30982661]
   occurs in: thymus [PMID 30982661]
11. activity of Mir205 [direct assay: PMID 30982661]
   occurs in: skin [PMID 30982661]
12. activity of Mir7-1 [direct assay: PMID 30982661]
   occurs in: liver [PMID 30982661]
13. activity of Mir7-1 [direct assay: PMID 30982661]
   occurs in: pituitary gland [PMID 30982661]
14. activity of Mir7-2 [direct assay: PMID 30982661]
   occurs in: liver [PMID 30982661]
15. activity of Mir7-2 [direct assay: PMID 30982661]
   occurs in: pituitary gland [PMID 30982661]
16. activity of Mir26b [direct assay: PMID 30982661]
   occurs in: thymus [PMID 30982661]
17. activity of Mir26b [direct assay: PMID 30982661]
   occurs in: bladder [PMID 30982661]
18. activity of Mir26b [direct assay: PMID 30982661]
   occurs in: hypothalamus [PMID 30982661]
19. activity of Mir205hg [mutant phenotype: PMID 30982661]
   part of: multicellular organism growth [PMID 30982661]
20. activity of Mir205hg [mutant phenotype: PMID 30982661]
   part of: hormone biosynthetic process (input Gh) [PMID 30982661]
21. activity of Mir205hg [mutant phenotype: PMID 30982661]
   part of: prolactin metabolic process [PMID 30982661]
Other statements:
- Gh
- Mir205hg
- Pou1f1
- Prl
- Zbtb20
- gene expression
- mammotroph
- molecular_function

Gene products: Gh, Mir205, Mir205hg, Mir26b, Mir7-1, Mir7-2, Pou1f1, Prl, Zbtb20

Model: PMID:30982661 Mir205hg mouse